Organism: Streptomyces avermitilis (strain ATCC 31267 / DSM 46492 / JCM 5070 / NBRC 14893 / NCIMB 12804 / NRRL 8165 / MA-4680)

Member: Phosphomethylpyrimidine synthase, gene thiC (SAV_4265), UniProt Q82FI7, EC 4.1.99.17
  5-amino-1-(5-phospho-beta-D-ribosyl)imidazole + S-adenosyl-L-methionine = 4-amino-2-methyl-5-(phosphooxymethyl)pyrimidine + CO + 5'-deoxyadenosine + formate + L-methionine + 3 H(+) [RHEA:24840]
  Cofactors: [4Fe-4S] cluster
  Evidence for the pathway: by sequence model
Member: Thiazole synthase, gene thiG (SAV_6093), UniProt Q82AG5, EC 2.8.1.10
  [ThiS sulfur-carrier protein]-C-terminal-Gly-aminoethanethioate + 2-iminoacetate + 1-deoxy-D-xylulose 5-phosphate = [ThiS sulfur-carrier protein]-C-terminal Gly-Gly + 2-[(2R,5Z)-2-carboxy-4-methylthiazol-5(2H)-ylidene]ethyl phosphate + 2 H2O + H(+) [RHEA:26297]
  Location: Cytoplasm
  Function: Catalyzes the rearrangement of 1-deoxy-D-xylulose 5-phosphate (DXP) to produce the thiazole phosphate moiety of thiamine. Sulfur is provided by the thiocarboxylate moiety of the carrier protein ThiS. In vitro, sulfur can be provided by H(2)S.
  Evidence for the pathway: by sequence model

Sub-pathway: thiamine phosphate from 4-amino-2-methyl-5-diphosphomethylpyrimidine and 4-methyl-5-(2-phosphoethyl)-thiazole
Step 1 of 1: Thiamine-phosphate synthase, gene thiE (SAV_6099), UniProt Q82AF9, EC 2.5.1.3
  2-[(2R,5Z)-2-carboxy-4-methylthiazol-5(2H)-ylidene]ethyl phosphate + 4-amino-2-methyl-5-(diphosphooxymethyl)pyrimidine + 2 H(+) = thiamine phosphate + CO2 + diphosphate [RHEA:47844]
  2-(2-carboxy-4-methylthiazol-5-yl)ethyl phosphate + 4-amino-2-methyl-5-(diphosphooxymethyl)pyrimidine + 2 H(+) = thiamine phosphate + CO2 + diphosphate [RHEA:47848]
  4-methyl-5-(2-phosphooxyethyl)-thiazole + 4-amino-2-methyl-5-(diphosphooxymethyl)pyrimidine + H(+) = thiamine phosphate + diphosphate [RHEA:22328]
  Cofactors: Mg(2+)
  Evidence for the pathway: by sequence model

Pathway: thiamine diphosphate biosynthesis (cofactor biosynthesis) in Streptomyces avermitilis (strain ATCC 31267 / DSM 46492 / JCM 5070 / NBRC 14893 / NCIMB 12804 / NRRL 8165 / MA-4680).
